EC 3.2.1.6: endo-1,3(4)-beta-glucanase (BRENDA) (part 3 of 4)
Reaction: (Glcbeta(1-3))n + H2O = Laminaripentaose + (Glcbeta(1-3))n-5

Protein in Periplaneta americana: adult, female [Genta 2003]
Reaction and mechanism in Periplaneta americana: (Glcbeta(1-3))n + H2O = laminaripentaose + (Glcbeta(1-3))n-5 (reaction is not in rapid equilibrium) [Genta 2003]
Natural substrates and products in Periplaneta americana: LIC 1 lyses plant and fungal cell walls, making available their contents, LIC 1 may help the cellulases CEL 1 and CEL 2 by hydrolyzing beta-1,3-1,4-glucans, important chiefly in cereal walls [Genta 2003]
Substrates and products in Periplaneta americana: laminarin + H2O -> D-glucose + laminaripentaose (from Laminaria digitata, best substrate for LIC 1, cleaves internal bonds, LIC 1 may have five subsites for glucose at the aglycone site and at least one subsite in the glucone site, LIC 1 should move along the substrate 1 or 5 glucosyl residues after each hydrolytic step, after the hydrolytic step LIC 1 dissociates from or moves along the substrate molecule to the next beta-1,3-linkage distant one or preferentially 4-6 glucosyl residues in the non-reducing end direction; product: LIC 1 forms almost only glucose and laminaripentaose as soluble products, laminaripentaose is the main product, glucose is 20% from total products and 25% from soluble products) [Genta 2003]; lichenin + H2O -> cellotetraose + cellopentaose + glucose (from Cetraria islandica, cleaves internal bonds, LIC 1 has high affinity for sequences of cellotetraose linked by beta-1,3-links releasing cellotetraose from lichenin, after the hydrolytic step LIC 1 dissociates from or moves along the substrate molecule to the next beta-1,3-linkage distant one or preferentially 4-6 glucosyl residues in the non-reducing end direction; product: main products are cellotetraose and cellopentaose, glucose is only 1% of soluble products, LIC 1 produces an additional saccharide as product possibly containing beta-1,3- and beta-1,4-linkages) [Genta 2003]; a group in LIC 1 with pK of 4.9 is necessary for substrate binding [Genta 2003]
Inhibitors (-) in Periplaneta americana: carbodiimide [Genta 2003]; not inhibited by laminarin or lichenin [Genta 2003]
KM in Periplaneta americana: kinetic data [Genta 2003]
kcat in Periplaneta americana: 750 s-1 for Laminarin (pH 6, 30°C) [Genta 2003]; 1050 s-1 for lichenin (pH 6, 30°C) [Genta 2003]
Source tissue in Periplaneta americana: midgut [Genta 2003]; salivary gland (LIC 1 is secreted by the salivary glands) [Genta 2003]
Subunits in Periplaneta americana: x * 25000, SDS-PAGE [Genta 2003]
Molecular weight in Periplaneta americana: 25000 Da (x * 25000, SDS-PAGE) [Genta 2003]
pH optimum in Periplaneta americana: 6 (around) [Genta 2003]
Temperature optimum in Periplaneta americana: 30 °C (assay at) [Genta 2003]
pH stability in Periplaneta americana: 4-8 (stable in the range) [Genta 2003]
Stability in Periplaneta americana: LIC 1 is stable in the presence of Periplaneta americana proteinases [Genta 2003]
Purification in Periplaneta americana: from midgut and salivary gland [Genta 2003]
Names used in Periplaneta americana: LIC 1 [Genta 2003]

Protein in Haliotis discus hannai: studied in [Kumagai 2009]
Natural substrates and products in Haliotis discus hannai: laminarin + H2O -> laminaribiose + D-glucose [Kumagai 2009]; laminaritetraose + 2 H2O -> laminaribiose + 2 D-glucose [Kumagai 2009]; HdLam33 degrades laminarin and laminarioligosaccharides to laminaribiose and glucose [Kumagai 2009]
Substrates and products in Haliotis discus hannai: laminaritetraose + 2 H2O -> laminaribiose + 2 D-glucose (from Laminaria digitata. HdLam33 performs a transglycosylation reaction transferring the laminaribiose unit in the non-reducing terminus of laminaritriose , as donor substrate, to a free laminaribiose, as acceptor substrate, giving laminaritetraose and glucose. The resulting laminaritetraose is subsequently hydrolyzed by HdLam33 into 2 mol of glucose and 1 mol of laminaribiose) [Kumagai 2009]; lichenan + H2O -> beta-D-glucopyranosyl-(1->4)-beta-D-glucopyranosyl-(1->3)-beta-D-glucopyranose + ? (from Cetraria islandica. HdLam33 produces no cellotriose, cellobiose, and glucose from lichenan, but produced the trisaccharide cellobiosyl-beta-1,3-glucose) [Kumagai 2009]
Specific activity in Haliotis discus hannai: 68 µmol/min/mg (purified native enzyme) [Kumagai 2009]
Localisation in Haliotis discus hannai: extracellular (digestive fluid) [Kumagai 2009]
Source tissue in Haliotis discus hannai: digestive juice [Kumagai 2009]
Subunits in Haliotis discus hannai: x * 33000, SDS-PAGE [Kumagai 2009]; HdLam33 primary structure, overview [Kumagai 2009]
Molecular weight in Haliotis discus hannai: 33000 Da (x * 33000, SDS-PAGE) [Kumagai 2009]
pH optimum in Haliotis discus hannai: 6 [Kumagai 2009]
Temperature optimum in Haliotis discus hannai: 50 °C [Kumagai 2009]
Thermal stability in Haliotis discus hannai: 50 °C (purified native enzyme, 15 min, loss of 50% activity) [Kumagai 2009]
Cloning in Haliotis discus hannai: HdLam33, DNA and amino acid sequence determination and analysis [Kumagai 2009]
Purification in Haliotis discus hannai: native enzyme 340fold from digestive fluid by ammonium sulfate fractionation, hydrophobic interaction and cation exchange chromatography, and gel filtration to homogeneity [Kumagai 2009]
Names used in Haliotis discus hannai: beta-1,3-glucanase [Kumagai 2009]; HdLam33 [Kumagai 2009]; HdLam33 belongs to the glycoside hydrolase family 16, GH16 [Kumagai 2009]

Protein in Humicola insolens: A0A0U2RV57 [Li 2017]
Substrates and products in Humicola insolens: barley beta-glucan + H2O -> ? [Li 2017]; laminarin + H2O -> ? [Li 2017]; lichenan + H2O -> ? [Li 2017]; no substrates: carboxymethylcellulose, birchwood xylan, avicel and filter paper [Li 2017]
Inhibitors (-) in Humicola insolens: 2-mercaptoethanol (1 mM, 93% residual activity) [Li 2017]; Ag+ (1 mM, no residual activity) [Li 2017]; Ca2+ (1 mM, 83% residual activity) [Li 2017]; EDTA (1 mM, 91% residual activity) [Li 2017]; Mn2+ (1 mM, 66% residual activity) [Li 2017]; SDS (1 mM, 75% residual activity) [Li 2017]
KM in Humicola insolens: for Barley beta-glucan (Km value 0.91 mg/ml, pH 5.5, 55°C) [Li 2017]
Specific activity in Humicola insolens: 693 µmol/min/mg (substrate barley beta-glucan, pH 5.5, 556°C) [Li 2017]
Subunits in Humicola insolens: x * 32400, calculated [Li 2017]
pH optimum in Humicola insolens: 5.5 [Li 2017]
Temperature optimum in Humicola insolens: 55 °C [Li 2017]
pI in Humicola insolens: 6 (calculated) [Li 2017]
pH stability in Humicola insolens: 5.5-9 [Li 2017]
Thermal stability in Humicola insolens: 50 °C (stable up to) [Li 2017]
Cloning in Humicola insolens: expression in Escherichia coli [Li 2017]

Protein in Rhodothermus marinus: studied in [Petersen 2000]; lamR (O52754) (member of glycosyl hydrolase family 16) [Bleicher 2011]
Substrates and products in Rhodothermus marinus: 1,3-1,4-beta-D-glucan + H2O -> ? (LamR cleaves the 1,4-beta-linkages of 3-O-substituted beta-glucose in beta-glucans such as lichenin and 1,3-1,4-beta-glucan from the cell walls of barley endosperm, analysis of reaction products) [Petersen 2000]; 1,3-beta-oligosaccharide + H2O -> ? (from DP3 to DP6) [Petersen 2000]; curdlan + H2O -> ? (from Alcaligenes faecalis, LamR cleaves the 1,3-beta-linkages of 3-O-substituted glucose units in 1,3-beta-glucans such as laminarin and curdlan) [Petersen 2000]; laminarin + H2O -> ? (from Laminaria digitata, LamR cleaves the 1,3-beta-linkages of 3-O-substituted glucose units in 1,3-beta-glucans such as laminarin and curdlan, analysis of reaction products) [Petersen 2000]; laminaritriose + H2O -> laminaribiose + D-glucose [Petersen 2000]; lichenin + H2O -> ? (LamR cleaves the 1,4-beta-linkages of 3-O-substituted beta-glucose in beta-glucans such as lichenin, analysis of reaction products) [Petersen 2000]; hydrolysis occurs with retention of the beta-configuration at the anomeric carbon, LamR performs transglycosylation to generate both 1,3-beta-glycosidic and 1,4-beta-glycosidic linkages, a laminaribiosyl unit is the minimum requirement for formation of an enzyme-substrate complex and subsequent hydrolysis/transglycosylation, no substrate: laminaribiose [Petersen 2000]
Metals and ions in Rhodothermus marinus: Ca2+ (identification of calcium ions bound to each monomer, in equivalent sites of each polypeptide chain in the asymmetric unit cell, and displaying the same coordination patterns. Coordination of the calcium ion is 6fold, and involves Gly60 of main chain, Asp248, main chain and side chain, Glu18 of main chain, and two water molecules. Crystallization data) [Bleicher 2011]
pH optimum in Rhodothermus marinus: 5.5 [Petersen 2000]
Temperature optimum in Rhodothermus marinus: 88 °C [Petersen 2000]
Thermal stability in Rhodothermus marinus: thermostable enzyme [Petersen 2000]; 80 °C (2 days, stable) [Petersen 2000]
Crystal structure in Rhodothermus marinus: to 1.95 A resolution, and molecular dynamics simulation studies. LamR is formed mostly by beta-sheets in a complex jelly roll topology that is conserved among members of glycosyl hydrolase family 16. It contains a relatively large number of salt bridges, which are not randomly distributed on the structure. They form clusters interconnecting beta-sheets of the catalytic domain. Structure reveals a glycerol molecule fortuitously bound to the active site of the enzyme molecule [Bleicher 2011]
Cloning in Rhodothermus marinus: lamR gene [Petersen 2000]
Purification in Rhodothermus marinus: recombinant LamR, from transformed Escherichia coli cells [Petersen 2000]
Names used in Rhodothermus marinus: LamR [Petersen 2000, Bleicher 2011]; LamR belongs to glycosyl hydrolase family 16 [Petersen 2000]

Protein in Rhizomucor miehei: DSM 1330 [Boyce 2007]
Substrates and products in Rhizomucor miehei: beta-glucan + H2O -> ? (barley beta-glucan) [Boyce 2007]; CM-curdlan + H2O -> ? (80.7% of the activity with CM-curdlan) [Boyce 2007]; laminarin + H2O -> ? (33.2% of the activity with CM-curdlan) [Boyce 2007]; lichenan + H2O -> ? (67.27% of the activity with CM-curdlan) [Boyce 2007]
KM in Rhizomucor miehei: Km-value for beta-glucan is 1.87 mg/ml [Boyce 2007]
kcat in Rhizomucor miehei: 15600 s-1 for beta-Glucan [Boyce 2007]
Localisation in Rhizomucor miehei: extracellular [Boyce 2007]
Subunits in Rhizomucor miehei: x * 39700, SDS-PAGE [Boyce 2007]
Molecular weight in Rhizomucor miehei: 39700 Da (x * 39700, SDS-PAGE) [Boyce 2007]
pH optimum in Rhizomucor miehei: 4 [Boyce 2007]
pH range in Rhizomucor miehei: 2-7 [Boyce 2007]
Temperature optimum in Rhizomucor miehei: 60 °C [Boyce 2007]
Temperature range in Rhizomucor miehei: 40-60 °C (40°C: 34% of maximal activity, 60°C: maximal activity) [Boyce 2007]
Thermal stability in Rhizomucor miehei: 70 °C (1 min, 4% loss of activity at high protein concentration) [Boyce 2007]; 80 °C (1 min, 6% loss of activity at high protein concentration) [Boyce 2007]; 90 °C (1 min, 19% loss of activity at high protein concentration) [Boyce 2007]
Stability in Rhizomucor miehei: unaffected by pepsin, pancreatin and bile extract [Boyce 2007]
Names used in Rhizomucor miehei: endo-1,3(4)-beta-glucanase [Boyce 2007]

Protein in Cyberlindnera jadinii: studied in [Villa 1979]
Substrates and products in Cyberlindnera jadinii: beta-glucan + H2O -> laminaridextrins (yeast cell-wall 1,3-beta-glucan) [Villa 1979]; laminarin + H2O -> D-glucose + laminaribiose + laminaritriose + laminaritetraose + laminaripentaose + laminarihexaose (product: laminaridextrins + D-glucose) [Villa 1979]; oxidized laminarin -> laminaritetraose + laminaritriose + laminaribiose + D-glucose [Villa 1979]
Inhibitors (-) in Cyberlindnera jadinii: Ag+ (very little effect) [Villa 1979]; D-glucono-delta-lactone [Villa 1979]; Hg2+ (60% loss of activity by 0.1 mM) [Villa 1979]
KM in Cyberlindnera jadinii: 0.19 mM for oxidized laminarin [Villa 1979]; 0.21 mM for Laminarin [Villa 1979]
Specific activity in Cyberlindnera jadinii: 0.0005 µmol/min/mg (purified enzyme, periodate-oxidized laminarin as substrate) [Villa 1979]
Localisation in Cyberlindnera jadinii: extracellular [Villa 1979]
Source tissue in Cyberlindnera jadinii: culture medium [Villa 1979]
Post-translational modification in Cyberlindnera jadinii: glycoprotein (acidic glycoprotein) [Villa 1979]
Molecular weight in Cyberlindnera jadinii: 21000 Da (SDS-PAGE, gel filtration) [Villa 1979]
pH optimum in Cyberlindnera jadinii: 5 [Villa 1979]
Temperature optimum in Cyberlindnera jadinii: 37 °C [Villa 1979]
Thermal stability in Cyberlindnera jadinii: 50 °C (7% loss of activity after incubation for 10 min) [Villa 1979]
Names used in Cyberlindnera jadinii: endo-1,3-beta-glucanase [Villa 1979]

Protein in Aplysia kurodai: studied in [Kumagai 2010]
Natural substrates and products in Aplysia kurodai: laminarin + H2O -> ? (AkLam36 exhibits exolytic beta-1,3-hydrolytic activity releasing D-glucose preferring beta-1,3-glucans with a few beta-1,6-linked glucose branches such as Laminaria digitata laminarin) [Kumagai 2010]; no direct degradation activity with laminaribiose as a sole substrate, but the enzyme is capable of degrading it via transglycosylation reaction with laminaritriose [Kumagai 2010]
Substrates and products in Aplysia kurodai: laminarin + H2O -> ? (AkLam36 exhibits exolytic beta-1,3-hydrolytic activity with released D-glucose, preferring beta-1,3-glucans with a few beta-1,6-linked glucose branches such as Laminaria digitata laminarin, best substrate is barley beta-D-glucan) [Kumagai 2010]; laminaritetraose + H2O -> ? [Kumagai 2010]; laminaritriose + H2O -> ? [Kumagai 2010]; sAkLam36 substrate specificity amd mode of action, overview. The enzyme is inactive toward laminaribiose, starch, carboxymethylcellulose, agar, beta-1,4-mannan, beta-1,4-xylan, and alginic acid, and it is specific to beta-1,3-glucosyl linkages [Kumagai 2010]
KM in Aplysia kurodai: kinetics, overview [Kumagai 2010]
kcat in Aplysia kurodai: 0.21 s-1 for laminaritetraose (pH 6.0, 30°C) [Kumagai 2010]; 23.1 s-1 for Laminarin (pH 6.0, 30°C) [Kumagai 2010]
Specific activity in Aplysia kurodai: 172 µmol/min/mg (purified enzyme) [Kumagai 2010]
Subunits in Aplysia kurodai: x * 36000, SDS-PAGE [Kumagai 2010]
Molecular weight in Aplysia kurodai: 36000 Da (x * 36000, SDS-PAGE) [Kumagai 2010]
pH optimum in Aplysia kurodai: 6 [Kumagai 2010]
Temperature optimum in Aplysia kurodai: 50 °C [Kumagai 2010]
Thermal stability in Aplysia kurodai: 42 °C (50% inactivation) [Kumagai 2010]
Purification in Aplysia kurodai: native enzyme 126fold by ammonium sulfate fractionation, several steps of cation exchange chromatography, and gel filtration [Kumagai 2010]
Names used in Aplysia kurodai: AkLam36 [Kumagai 2010]

Protein in Streptomyces sp.: studied in [Sakdapetsiri 2016]
Substrates and products in Streptomyces sp.: avicel + H2O -> ? (86% of the activity with laminarin) [Sakdapetsiri 2016]; carboxymethyl cellulose + H2O -> ? (49.6% of the activity with laminarin) [Sakdapetsiri 2016]; cellulose + H2O + -> ? (80% of the activity with laminarin) [Sakdapetsiri 2016]; curdlan + H2O + -> ? (54.6% of the activity with laminarin) [Sakdapetsiri 2016]; laminaribiose + H2O -> 2 D-glucose (39% of the activity with laminarin) [Sakdapetsiri 2016]; laminarin + H2O -> D-glucose + ? [Sakdapetsiri 2016]
Metals and ions in Streptomyces sp.: presence of divalent cations, except Pb2+, Hg2+, and Ag+, enhances the activity [Sakdapetsiri 2016]
Inhibitors (-) in Streptomyces sp.: EDTA (1 mM, 76% inhibition) [Sakdapetsiri 2016]
Specific activity in Streptomyces sp.: 58 µmol/min/mg (substrate laminarin, pH 6.0, 60°C) [Sakdapetsiri 2016]
Subunits in Streptomyces sp.: monomer (x * 99000, SDS-PAGE) [Sakdapetsiri 2016]
Molecular weight in Streptomyces sp.: 80000 Da (gel filtration) [Sakdapetsiri 2016]; 99000 Da (x * 99000, SDS-PAGE) [Sakdapetsiri 2016]
pH optimum in Streptomyces sp.: 6 [Sakdapetsiri 2016]
Temperature optimum in Streptomyces sp.: 60 °C [Sakdapetsiri 2016]
pH stability in Streptomyces sp.: 4.2-8 (60 min, 50°C, stable) [Sakdapetsiri 2016]
Thermal stability in Streptomyces sp.: 60 °C (almost complete inactivation above) [Sakdapetsiri 2016]
Application in Streptomyces sp.: agriculture (Streptomyces sp. 9X166 culture filtrate shows hydrolytic activity toward Phytophthora sp. Solutions with beta-1,3-glucanase activity are able to degrade both freeze-dried and living mycelium) [Sakdapetsiri 2016]

Protein in Cherax destructor: studied in [Allardyce 2008]
Substrates and products in Cherax destructor: laminarin + H2O -> D-glucose + laminarioligosaccharides [Allardyce 2008]; laminarinase hydrolyses both beta-1,3-glycosidic bonds and beta-1,4-glycosidic bonds [Allardyce 2008]
Specific activity in Cherax destructor: 0.17 µmol/min/mg (homogenate) [Allardyce 2008]; 1.32 µmol/min/mg (DEAE anion exchange chromatography) [Allardyce 2008]; 6.37 µmol/min/mg (HIC chromatography) [Allardyce 2008]; 18.31 µmol/min/mg (gel filtration chromatography) [Allardyce 2008]
Source tissue in Cherax destructor: midgut [Allardyce 2008]
Molecular weight in Cherax destructor: 41000 Da (SDS-PAGE, a second band of 62000 Da is detected) [Allardyce 2008]; 62000 Da (gel filtration chromatography) [Allardyce 2008]; 62000 Da (SDS-PAGE, a second band of 41000 Da is detected, the larger band may either be a minor impurity or represent a native laminarinase dimer) [Allardyce 2008]
pH optimum in Cherax destructor: 5.5 [Allardyce 2008]
pH range in Cherax destructor: 5.5-8 [Allardyce 2008]
pH stability in Cherax destructor: 5.5-8 [Allardyce 2008]
Purification in Cherax destructor: precipitation, a combination of anion exchange, hydrophobic interaction and gel filtration chromatography, all chromatography is carried out at 4°C [Allardyce 2008]
Names used in Cherax destructor: endo-1,3-beta-glucanase [Allardyce 2008]; lamarinase [Allardyce 2008]

Protein in Flavobacterium sp.: Cytophaga [Manners 1973a]
Substrates and products in Flavobacterium sp.: beta-glucan + H2O -> laminaridextrins (product: D-glucose + cellobiose) [Manners 1973a]; carboxymethylpachyman + H2O -> D-glucose + carboxymethyl-(1-3,1-4)-beta-D-glucan [Manners 1973a]; cellobiose + H2O -> 2 D-glucose [Manners 1973a]; cellodextrin + H2O -> cellobiose + cellotriose + higher oligosaccharides [Manners 1973a]; laminaribiose + H2O -> D-glucose [Manners 1973a]; laminarin + H2O -> D-glucose + laminaribiose + laminaritriose + laminaritetraose + laminaripentaose + laminarihexaose [Manners 1973a]; lichenin + H2O -> beta-D-glucopyranosyl-(1->3)-[beta-D-glucopyranosyl-(1->3)-beta-D-glucopyranosyl-(1->4)]-beta-D-glucopyranose + lichenin oligomers [Manners 1973a]; pachyman + H2O -> laminarisaccharides [Manners 1973a]
Metals and ions in Flavobacterium sp.: Ca2+ (32% increase of activity by 10 mM) [Manners 1973a]
Molecular weight in Flavobacterium sp.: 16600 Da (gel filtration) [Manners 1973a]
pH optimum in Flavobacterium sp.: 5 [Manners 1973a]
Thermal stability in Flavobacterium sp.: 37 °C (with barley beta-glucan as substrate, 26% of activity after 30 min, no activity after 180 min) [Manners 1973a]
Stability in Flavobacterium sp.: about 66% of activity lost after dialysis against distilled water at 2°C for 18 h [Manners 1973a]; stabilization of activity at 37°C for 3 h by bovine serum albumin, no effect for longer periods [Manners 1973a]
Names used in Flavobacterium sp.: endo-beta-1,3-glucanase [Manners 1973a]

Protein in Rhizoctonia solani: studied in [Totsuka 1986]
Substrates and products in Rhizoctonia solani: beta-glucan + H2O -> laminaridextrins (beta-(1-3)-beta-(1-4)mixed-linked, from barley) [Totsuka 1986]; laminarin + H2O -> D-glucose + laminaribiose + laminaritriose + laminaritetraose + laminaripentaose + laminarihexaose (product: laminaridextrins + D-glucose) [Totsuka 1986]; lichenin + H2O -> beta-D-glucopyranosyl-(1->3)-[beta-D-glucopyranosyl-(1->3)-beta-D-glucopyranosyl-(1->4)]-beta-D-glucopyranose + lichenin oligomers [Totsuka 1986]; transglycosylase activity [Totsuka 1986]; pachyman + H2O -> laminarisaccharides (more active on short-chain pachyman) [Totsuka 1986]; short-chain pachyman + H2O -> ? [Totsuka 1986]
Inhibitors (-) in Rhizoctonia solani: Hg2+ (87% loss of activity by 0.1 mM) [Totsuka 1986]
KM in Rhizoctonia solani: 0.004 mM for short-chain pachyman [Totsuka 1986]
Specific activity in Rhizoctonia solani: 66 µmol/min/mg (short-chain pachyman as substrate) [Totsuka 1986]
Molecular weight in Rhizoctonia solani: 29000 Da (SDS-PAGE) [Totsuka 1986]
pH optimum in Rhizoctonia solani: 5.5 [Totsuka 1986]
Temperature optimum in Rhizoctonia solani: 60 °C [Totsuka 1986]
pH stability in Rhizoctonia solani: 5-8.5 [Totsuka 1986]
Thermal stability in Rhizoctonia solani: 20-50 °C [Totsuka 1986]
Names used in Rhizoctonia solani: endo-beta-(1-3)-D-glucanase [Totsuka 1986]

Protein in Trichoderma longibrachiatum: studied in [Sharma 1987]
Substrates and products in Trichoderma longibrachiatum: laminarin + H2O -> D-glucose + laminaribiose + laminaritriose + laminaritetraose + laminaripentaose + laminarihexaose (product: laminaridextrins + D-glucose) [Sharma 1987]
Inhibitors (-) in Trichoderma longibrachiatum: D-glucose (75% loss of activity by 2 mM) [Sharma 1987]; Hg2+ (33% loss of activity by 0.5 mM) [Sharma 1987]; KMnO4 (56% loss of activity by 0.5 mM, complete inactivation by 2 mM) [Sharma 1987]; Mn2+ (50% loss of activity by 0.5 mM) [Sharma 1987]; N-bromosuccinimide (81% loss of activity by 0.5 mM, complete inactivation by 2 mM) [Sharma 1987]
Localisation in Trichoderma longibrachiatum: extracellular [Sharma 1987]
pH optimum in Trichoderma longibrachiatum: 5 [Sharma 1987]
Temperature optimum in Trichoderma longibrachiatum: 50 °C [Sharma 1987]
Temperature range in Trichoderma longibrachiatum: 30-80 °C (90% of maximal activity at 30°C, 40% of maximal activity at 80°C) [Sharma 1987]
pH stability in Trichoderma longibrachiatum: 3-9 (4°C, 48 h stable with 5-20% loss of activity) [Sharma 1987]
Thermal stability in Trichoderma longibrachiatum: 30-60 °C (stable at 30°C, 25% of original activity lost after incubation at 40°C for 1 h, complete denaturation within 10 min at 60°C) [Sharma 1987]; 60 °C (absence of substrate, 10 min, complete loss of activity) [Sharma 1987]
Names used in Trichoderma longibrachiatum: laminarinase [Sharma 1987]

Protein in Streptococcus equinus JB1: studied in [Ekinci 1997]
Natural substrates and products in Streptococcus equinus JB1: beta-D-glucans + H2O -> ? [Ekinci 1997]
Substrates and products in Streptococcus equinus JB1: beta-glucan + H2O -> laminaridextrins (beta-(1-3)-beta-(1-4)mixed-linked, from barley) [Ekinci 1997]; laminarin + H2O -> D-glucose + laminaribiose + laminaritriose + laminaritetraose + laminaripentaose + laminarihexaose (product: reducing sugars) [Ekinci 1997]; lichenin + H2O -> beta-D-glucopyranosyl-(1->3)-[beta-D-glucopyranosyl-(1->3)-beta-D-glucopyranosyl-(1->4)]-beta-D-glucopyranose + lichenin oligomers [Ekinci 1997]
Specific activity in Streptococcus equinus JB1: 24.4 µmol/min/mg (laminarin as substrate) [Ekinci 1997]; 303.5 µmol/min/mg (lichenin as substrate) [Ekinci 1997]; 338.3 µmol/min/mg (barley beta-glucan as substrate) [Ekinci 1997]
Localisation in Streptococcus equinus JB1: extracellular [Ekinci 1997]
Source tissue in Streptococcus equinus JB1: culture medium [Ekinci 1997]
Molecular weight in Streptococcus equinus JB1: 24100 Da [Ekinci 1997]
pH optimum in Streptococcus equinus JB1: 6.5 (in 50 mM sodium phosphate buffer) [Ekinci 1997]
pH stability in Streptococcus equinus JB1: 3-5 (at pH 5 69%, at pH 4 23%, at pH 3 2% of maximal activity) [Ekinci 1997]
Thermal stability in Streptococcus equinus JB1: 50-60 °C (stable for 20 min at 50°C, at 60°C loss of 75% of maximal activity) [Ekinci 1997]
Cloning in Streptococcus equinus JB1: expression in Escherichia coli, Enterococcus faecalis, Lactococcus lactis [Ekinci 1997]

Protein in Aspergillus fumigatus: studied in [Ahmed 2013]; AFUA_5G02280 (Q4WEA1), AFUA_1G05290 (Q4WJP2), AFUA_4G13360 (Q4WQM7), AFUA_2G14360 (Q4X084) [Mouyna 2016]
Function in Aspergillus fumigatus: physiological function (a mutant lacking the activities of GH81 enzyme Eng1 and the activities of GH16 isoforms Eng2 to Eng5 shows conidial defects, with linear chains of conidia unable to separate while the germination rate is not affected. The mutant shows a about 51% decrease in the endo-beta-(1,3)-glucanase activity in in dormant conidia, about 74% in swollen morphotype and about 32% in germinating conidia) [Mouyna 2016]
Source tissue in Aspergillus fumigatus: conidium (high expression in dormant conidia) [Mouyna 2016]
Crystal structure in Aspergillus fumigatus: homology modeling of structure. Amino acids Glu380, Gln383, Asp384, Tyr395, Ser712, and Arg713 present in the protein are of core importance for binding activities and these residues are having strong hydrogen bond interactions with beta-(1,3)-glucan [Ahmed 2013]
Names used in Aspergillus fumigatus: Engl1 [Ahmed 2013]; AFUA_1G05290 [Mouyna 2016]; AFUA_2G14360 [Mouyna 2016]; AFUA_4G13360 [Mouyna 2016]; AFUA_5G02280 [Mouyna 2016]; Eng2 [Mouyna 2016]; Eng3 [Mouyna 2016]; Eng4 [Mouyna 2016]; Eng5 [Mouyna 2016]

Protein in Kluyveromyces lactis: studied in [Tingle 1971]
Natural substrates and products in Kluyveromyces lactis: beta-D-glucans + H2O -> ? (role in budding process and cell wall growth) [Tingle 1971]
Substrates and products in Kluyveromyces lactis: amygdalin + H2O -> ? (slight activity) [Tingle 1971]; gentiotriose + H2O -> ? (slight activity) [Tingle 1971]; laminaribiose + H2O -> D-glucose [Tingle 1971]; laminarin + H2O -> D-glucose + laminaribiose + laminaritriose + laminaritetraose + laminaripentaose + laminarihexaose (product: laminaridextrins + D-glucose) [Tingle 1971]; laminaritriose + H2O -> ? [Tingle 1971]; p-nitrophenyl-beta-D-glucopyranoside + H2O -> D-glucose + p-nitrophenol (slight activity) [Tingle 1971]; pustulan + H2O -> ? (slight activity) [Tingle 1971]
Specific activity in Kluyveromyces lactis: 0.013 µmol/min/mg (laminarin as substrate) [Tingle 1971]
Storage in Kluyveromyces lactis: -20°C, cell paste, without appreciable loss of activity [Tingle 1971]
Purification in Kluyveromyces lactis: partial [Tingle 1971]
Names used in Kluyveromyces lactis: beta-glucanase [Tingle 1971]

Protein in Schizosaccharomyces pombe: several strains, overview [Encinar del Dedo 2009]
Natural substrates and products in Schizosaccharomyces pombe: beta-glucan + H2O -> ? [Encinar del Dedo 2009]; laminarin + H2O -> ? [Encinar del Dedo 2009]
Function in Schizosaccharomyces pombe: physiological function (When Schizosaccharomyces pombe diploid cells undergo meiosis, they differentiate into asci containing four haploid ascospores that are highly resistant to environmental stress. beta-Glucanase Eng2 and endo-alpha-1,3-glucanase Agn2 are required for ascus wall endolysis after sporulation in Schizosaccharomyces pombe) [Encinar del Dedo 2009]
Localisation in Schizosaccharomyces pombe: cytosol (Eng2 lacks a signal peptide for entry into the secretory pathway and therefore localizes intracellularly to the cytosol of the diploid cell) [Encinar del Dedo 2009]
Source tissue in Schizosaccharomyces pombe: cell culture (Eng2 is present during the mitotic cycle, and accumulates after meiosis II, expression of eng2+ is required for the efficient release of ascospores, expression of eng2+ is highly upregulated during the sporulation process, and the product is mainly involved in spore morphogenesis) [Encinar del Dedo 2009]
Variants in Schizosaccharomyces pombe: a point mutation, that destroys the catalytic activity of the protein, results in a phenotype similar to that of the mutant strain with gene eng2+ placed under the control of a repressible promoter. Exogenous addition of purified Eng2 releases the ascospores from asci generated by the eng2+-deficient mutant [Encinar del Dedo 2009]
pH optimum in Schizosaccharomyces pombe: 5.5 (assay at) [Encinar del Dedo 2009]
Temperature optimum in Schizosaccharomyces pombe: 37 °C (assay at) [Encinar del Dedo 2009]
Cloning in Schizosaccharomyces pombe: placing of gene eng2+ under the control of a repressible promoter [Encinar del Dedo 2009]
Names used in Schizosaccharomyces pombe: beta-glucanase [Encinar del Dedo 2009]; Eng2 [Encinar del Dedo 2009]; the enzyme belongs to the glycosyl hydrolase family 81, GH81 [Encinar del Dedo 2009]

References:
[Manners 1973a] Manners, D.J.; Wilson, G. Studies on beta-glucanases. Some properties of a bacterial endo-beta-(1-3)-glucanase system (1973), Biochem. J., 135, 11-18.
[Sharma 1987] Sharma, A.; Nakas, J.P. Preliminary characterization of laminarinase from Trichoderma longibrachiatum (1987), Enzyme Microb. Technol., 9, 89-93.
[Totsuka 1986] Totsuka, A.; Usui, T. Separation and characterization of the endo-beta-(1-3)-D-glucanase from Rhizoctonia solani (1986), Agric. Biol. Chem., 50, 543-550.
[Tingle 1971] Tingle, M.A.; Halvorson, H.O. A comparison of beta-glucanase and beta-glucosidase in Saccharomyces lactis (1971), Biochim. Biophys. Acta, 250, 165-171.
[Villa 1979] Villa, T.G.; Notario, V.; Villanueva, J.R. Occurrence of an endo-1,3-beta-glucanase in culture fluids of the yeast Candida utilis. Purification and characterization of the enzyme activity (1979), Biochem. J., 177, 107-114.
[Ekinci 1997] Ekinci, M.S.; McCrae, S.I.; Flint, H.J. Isolation and overexpression of a gene encoding an extracellular beta-(1,3-1,4)-glucanase from Streptococcus bovis JB1 (1997), Appl. Environ. Microbiol., 63, 3752-3756.
[Petersen 2000] Petersen, B.O.; Krah, M.; Duus, J.O.; Thomsen, K.K. A transglycosylating 1,3(4)-beta-glucanase from Rhodothermus marinus. NMR analysis of enzyme reactions (2000), Eur. J. Biochem., 267, 361-369.
[Genta 2003] Genta, F.A.; Terra, W.R.; Ferreira, C. Action pattern, specificity, lytic activities, and physiological role of five digestive beta-glucanases isolated from Periplaneta americana (2003), Insect Biochem. Mol. Biol., 33, 1085-1097.
[Boyce 2007] Boyce, A.; Walsh, G. Production, purification and application-relevant characterisation of an endo-1,3(4)-beta-glucanase from Rhizomucor miehei (2007), Appl. Microbiol. Biotechnol., 76, 835-841.
[Allardyce 2008] Allardyce, B.J.; Linton, S.M. Purification and characterisation of endo-beta-1,4-glucanase and laminarinase enzymes from the gecarcinid land crab Gecarcoidea natalis and the aquatic crayfish Cherax destructor (2008), J. Exp. Biol., 211, 2275-2287.
[Kumagai 2009] Kumagai, Y.; Ojima, T. Enzymatic properties and the primary structure of a beta-1,3-glucanase from the digestive fluid of the Pacific abalone Haliotis discus hannai (2009), Comp. Biochem. Physiol. B, 154, 113-120.
[Kumagai 2010] Kumagai, Y.; Ojima, T. Isolation and characterization of two types of beta-1,3-glucanases from the common sea hare Aplysia kurodai (2010), Comp. Biochem. Physiol. B, 155, 138-144.
[Encinar del Dedo 2009] Encinar del Dedo, J.; Duenas, E.; Arnaiz, Y.; del Rey, F.; Vazquez de Aldana, C.R. beta-glucanase Eng2 is required for ascus wall endolysis after sporulation in the fission yeast Schizosaccharomyces pombe (2009), Eukaryot. Cell, 8, 1278-1286.
[Bleicher 2011] Bleicher, L.; Prates, E.T.; Gomes, T.C.; Silveira, R.L.; Nascimento, A.S.; Rojas, A.L.; Golubev, A.; Martinez, L.; Skaf, M.S.; Polikarpov, I. Molecular basis of the thermostability and thermophilicity of laminarinases: X-ray structure of the hyperthermostable laminarinase from Rhodothermus marinus and molecular dynamics simulations (2011), J. Phys. Chem. B, 115, 7940-7949.
[Ahmed 2013] Ahmed, R.; Jain, S.K.; Shukla, P.K. In-silico characterization of beta-(1,3)-endoglucanase (ENGL1) from Aspergillus fumigatus by homology modeling and docking studies (2013), Bioinformation, 9, 802-807.
[Mouyna 2016] Mouyna, I.; Aimanianda, V.; Hartl, L.; Prevost, M.C.; Sismeiro, O.; Dillies, M.A.; Jagla, B.; Legendre, R.; Coppee, J.Y.; Latge, J.P. GH16 and GH81 family beta-(1,3)-glucanases in Aspergillus fumigatus are essential for conidial cell wall morphogenesis (2016), Cell. Microbiol., 18, 1285-1293.
[Sakdapetsiri 2016] Sakdapetsiri, C.; Fukuta, Y.; Aramsirirujiwet, Y.; Shirasaka, N.; Kitpreechavanich, V. Antagonistic activity of endo-beta-1,3-glucanase from a novel isolate, Streptomyces sp. 9X166, against black rot in orchids (2016), J. Basic Microbiol., 56, 469-479.
[Li 2017] Li, J.; Xu, X.; Shi, P.; Liu, B.; Zhang, Y.; Zhang, W. Overexpression and characterization of a novel endo-beta-1,3(4)-glucanase from thermophilic fungus Humicola insolens Y1 (2017), Protein Expr. Purif., 138, 63-68 .